stigma estolide biosynthesis

Organisms with evidence: Petunia x hybrida
Source: MetaCyc

Identifier: PWY-6453
Pathway class: Fatty Acid and Lipid Biosynthesis
Expected taxonomic range: Solanaceae
Expected taxonomic range: Solanaceae

Reactions in order:
1. linoleoyl-CoA + a reduced [NADPH-hemoprotein reductase] + oxygen => 18-hydroxylinoleoyl-CoA + an oxidized [NADPH-hemoprotein reductase] + H2O (EC 1.14.14.129; RXN-16116)
   enzyme: linoleoyl-CoA ω-hydroxylase [Petunia x hybrida], encoded by CYP86A22 (B3RFJ6)
2. 18-hydroxylinoleoyl-CoA + 1-(18-hydroxyoleoyl)-sn-glycrol 3-phosphate => 1-[18-hydroxyoeoyl]-2-[18-hydroxy-lioleoyl]-sn-glycerol 3-phosphate + coenzyme A (EC 2.3.1.51; RXN-16118)
   no enzyme is linked to this step in the database
3. 1-[18-hydroxyoeoyl]-2-[18-hydroxy-lioleoyl]-sn-glycerol 3-phosphate + H2O => 1-[18-hydroxyoeoyl]-2-[18-hydroxy-linoleoyl]-sn-glycerol + phosphate (EC 3.1.3.4; RXN-16121)
   no enzyme is linked to this step in the database
4. oleoyl-CoA + a reduced [NADPH-hemoprotein reductase] + oxygen => 18-hydroxyoleoyl-CoA + an oxidized [NADPH-hemoprotein reductase] + H2O (EC 1.14.14.129; RXN-1063)
   enzyme: oleoyl-CoA ω-hydroxylase [Petunia x hybrida], encoded by CYP86A22 (B3RFJ6)
5. 18-hydroxyoleoyl-CoA + sn-glycerol 3-phosphate => 1-(18-hydroxyoleoyl)-sn-glycrol 3-phosphate + coenzyme A (EC 2.3.1.15; RXN-16117)
   no enzyme is linked to this step in the database
6. 18-hydroxyoleoyl-CoA + 1-[18-hydroxyoeoyl]-2-[18-hydroxy-linoleoyl]-sn-glycerol => tri-acyl estolide + coenzyme A (EC 2.3.1.-; RXN-16119)
   no enzyme is linked to this step in the database
   follows step 4
7. 18-hydroxylinoleoyl-CoA + tri-acyl estolide => tetra-acyl estolide + coenzyme A (RXN-16120)
   no enzyme is linked to this step in the database
   follows step 1

Genes (1): CYP86A22
